Pathway figure: An Endocrine Genetic Signal Between Blood Cells and Vascular Smooth Muscle Cells.
Paper: An Endocrine Genetic Signal Between Blood Cells and Vascular Smooth Muscle Cells. Zhen Shan, et al. J Am Coll Cardiol. ;65(23):2526-2537. PMC4498487, CENTRAL ILLUSTRATION
Candidate Homo sapiens genes, from OCR of the figure and alias matching: PIK3R3, AKT1, PIK3CG, AKT3, PIK3R4, PIK3R5, PIK3CD, PIK3CB, IGF1R, AKT2, PIK3R6, PIK3CA

Caption: Inflammatory blood cells, such as leukocytes and platelets, which are originally from hematopoietic cells in bone marrow, can secrete the hematopoietic lineage, cell-specific micro-ribonucleic acid (miR)-223 into circulating serum. This miR-223 can then enter vascular cells (e.g., vascular smooth muscle cells [VSMCs] and vascular walls) and work as a novel endocrine genetic signal (like a hormone) in VSMCs to regulate their biological functions, such as proliferation, migration, and apoptosis via target genes such as insulin-like growth factor 1 receptor (IGF-1R) and the P13K-Akt pathway. Under pathological conditions, such as atherosclerosis and vascular injury, blood cells release more miR-223, which results in increased levels of miR-223 in VSMCs and vascular walls. The increased miR-223 helps protect against atherosclerotic vascular disease (vascular neointimal formation and atherosclerosis). P = phosphate.
